Equation: (3S)-citramalyl-CoA = itaconyl-CoA + H2O
Left side:
- (3S)-citramalyl-CoA [(3S)-citramalyl-CoA(5−)]: CHEBI:58668; formula C26H37N7O20P3S, charge -5; SMILES CC(C)(COP(=O)([O-])OP(=O)([O-])OC[C@H]1O[C@@H](n2cnc3c(N)ncnc32)[C@H](O)[C@@H]1OP(=O)([O-])[O-])[C@@H](O)C(=O)NCCC(=O)NCCSC(=O)C[C@](C)(O)C(=O)[O-]
Right side:
- itaconyl-CoA [itaconyl-CoA(5−)]: CHEBI:57381; formula C26H35N7O19P3S, charge -5; SMILES C=C(CC(=O)SCCNC(=O)CCNC(=O)[C@H](O)C(C)(C)COP(=O)([O-])OP(=O)([O-])OC[C@H]1O[C@@H](n2cnc3c(N)ncnc32)[C@H](O)[C@@H]1OP(=O)([O-])[O-])C(=O)[O-]
- H2O [water]: CHEBI:15377; formula H2O, charge 0; SMILES O
Reaction SMILES (left to right): CC(C)(COP(=O)([O-])OP(=O)([O-])OC[C@H]1O[C@@H](N2C=NC3=C2N=CN=C3N)[C@H](O)[C@@H]1OP(=O)([O-])[O-])[C@@H](O)C(=O)NCCC(=O)NCCSC(=O)C[C@](C)(O)C(=O)[O-]>>C=C(CC(=O)SCCNC(=O)CCNC(=O)[C@H](O)C(C)(C)COP(=O)([O-])OP(=O)([O-])OC[C@H]1O[C@@H](N2C=NC3=C2N=CN=C3N)[C@H](O)[C@@H]1OP(=O)([O-])[O-])C(=O)[O-].[H]O[H]
Status: approved, chemically balanced.

Enzymes curated in Swiss-Prot (3 proteins, 3 organisms):
- Homo sapiens (Human): AUH (Q13825; physiological direction right-to-left; curator inference; PMID:29056341)
- Mus musculus (Mouse): Auh (Q9JLZ3; physiological direction right-to-left; by similarity)
- Rattus norvegicus (Rat): Auh (F1LU71; physiological direction right-to-left; curator inference; PMID:13783048)

Literature: PMID:31320588, PMID:13783048, PMID:29056341

Enzyme classification: EC 4.2.1.56, itaconyl-CoA hydratase
Gene Ontology function: GO:0050011 itaconyl-CoA hydratase activity
Cross-references: MetaCyc ITACONYL-COA-HYDRATASE-RXN; KEGG R02490
Rhea entry RHEA:13785.
